L-proline biosynthesis in Xanthomonas campestris pv. campestris (strain ATCC 33913 / DSM 3586 / NCPPB 528 / LMG 568 / P 25)

Class: Amino-acid biosynthesis

Sub-pathway: L-glutamate 5-semialdehyde from L-glutamate
Step 1 of 2: Glutamate 5-kinase, gene proB (XCC2239), UniProt Q8P8K2, EC 2.7.2.11
  L-glutamate + ATP = L-glutamyl 5-phosphate + ADP [RHEA:14877]
  Location: Cytoplasm
  Function: Catalyzes the transfer of a phosphate group to glutamate to form L-glutamate 5-phosphate.
  Evidence for the pathway: by sequence model
Step 2 of 2: Gamma-glutamyl phosphate reductase, gene proA (XCC2238), UniProt Q8P8K3, EC 1.2.1.41
  L-glutamate 5-semialdehyde + phosphate + NADP(+) = L-glutamyl 5-phosphate + NADPH + H(+) [RHEA:19541]
  Location: Cytoplasm
  Evidence for the pathway: by sequence model
